MNXR186787: reaction in the MetaNetX namespace

Reaction: 2 a reduced two electron carrier (MNXM36) + all-trans-lycopaoctaene (MNXM746759) = (2E6E,10E,14E,18E,22E)-lycopahexaene (MNXM818729) + 2 Acceptor (MNXM8975)
Not balanced or not checked.
Compounds:
- a reduced two electron carrier (MNXM36; metacycM:Donor-H2), H4*, charge 0, SMILES [H][*]([H])([H])[H]
- all-trans-lycopaoctaene (MNXM746759; chebi:142538), C40H66, charge 0, SMILES CC(C)=CCC/C(C)=C/CC/C(C)=C/CC/C(C)=C/CC/C=C(\C)CC/C=C(\C)CC/C=C(\C)CCC=C(C)C
- (2E6E,10E,14E,18E,22E)-lycopahexaene (MNXM818729; metacycM:CPD-20661), C40H70, charge 0, SMILES CC(C)=CCC/C(C)=C/CC/C(C)=C/CC/C(C)=C/CC/C=C(\C)CC/C=C(\C)CCC[C@H](C)CCCC(C)C
- Acceptor (MNXM8975; keggC:C00028)

The same reaction in each source database:
- MetaCyc RXN-19157: lycopaoctaene + 2 a reduced two electron carrier => (2E6E,10E,14E,18E,22E)-lycopahexaene + 2 an oxidized electron carrier
- ModelSEED rxn46290: 2 Donor-H2 + lycopaoctaene = 2 Acceptor + (2E6E,10E,14E,18E,22E)-lycopahexaene
